Glycogen degradation in Yersinia pestis bv. Antiqua (strain Nepal516)

Class: Glycan degradation

Member: Glycogen debranching enzyme, gene glgX (YPN_3589), UniProt Q1CDL4, EC 3.2.1.196
  Hydrolysis of (1->6)-alpha-D-glucosidic linkages to branches with degrees of polymerization of three or four glucose residues in limit dextrin.
  Function: Removes maltotriose and maltotetraose chains that are attached by 1,6-alpha-linkage to the limit dextrin main chain, generating a debranched limit dextrin.
  Evidence for the pathway: by sequence model
